Reaction: NADH + butan-2-one + H(+) = (2S)-butan-2-ol + NAD(+)
Mass and charge balanced.
Compounds:
- NADH (MNXM10; chebi:57945), C21H27N7O14P2, charge -2, SMILES NC(=O)C1=CN([C@@H]2O[C@H](COP(=O)([O-])OP(=O)([O-])OC[C@H]3O[C@@H](N4C=NC5=C4N=CN=C5N)[C@H](O)[C@@H]3O)[C@@H](O)[C@H]2O)C=CC1
- butan-2-one (MNXM146122; chebi:28398), C4H8O, charge 0, SMILES CCC(C)=O
- H(+) (MNXM1; mnx:PROTON), H, charge 1, SMILES [H+]
- (2S)-butan-2-ol (MNXM731153; chebi:45475), C4H10O, charge 0, SMILES CC[C@H](C)O
- NAD(+) (MNXM8; chebi:57540), C21H26N7O14P2, charge -1, SMILES NC(=O)C1=CC=C[N+]([C@@H]2O[C@H](COP(=O)([O-])OP(=O)([O-])OC[C@H]3O[C@@H](N4C=NC5=C4N=CN=C5N)[C@H](O)[C@@H]3O)[C@@H](O)[C@H]2O)=C1

The same reaction in each source database:
- SABIO-RK: NAD+ + (S)-(+)-2-Butanol = NADH + H+ + 2-Butanone
- SABIO-RK: NAD+ + (S)-2-Butanol = NADH + H+ + 2-Butanone
- SABIO-RK: NADH + H+ + 2-Butanone = NAD+ + 2-Butanol

Names: alcohol dehydrogenase; carbonyl reductase (NADPH)
EC numbers: 1.1.1.1 (alcohol dehydrogenase); 1.1.1.184 (carbonyl reductase (NADPH))
Source identifiers: SABIO-RK 10767, SABIO-RK 7891, SABIO-RK 7892
MetaNetX MNXR130023
